Pathway figure: NFKB/JWA/ARL6ip5 signaling pathway in PD
Paper: Role of Astrocytic Dysfunction in the Pathogenesis of Parkinson's Disease Animal Models from a Molecular Signaling Perspective. Lucas Udovin, et al. Neural Plast. 2020;2020:1859431. PMC7029263, Figure 3
Automatic matches of the figure's words to Homo sapiens gene names (unchecked): NFKB1, NFKB2, REL, RELA, RELB, IKBKB, CHUK, IKBKG, ARL6IP5

Caption: NF-κB/JWA/ARL6ip5 signaling pathway in PD. Both DNA damage and abnormal activation of the known mediator of tissue damage and inflammation NF-κB have been implicated in oxidative damage. The ARL6ip5 downregulates IKKβ expression inhibiting NF-κB signaling pathway activation. NF-κB: nuclear factor kappa-light-chain-enhancer of activated B cells; ARL6ip5: ADP-ribosylation-like factor 6 interacting protein 5.
